dihydromonacolin L acid,[reduced NADPH---hemoprotein reductase]:oxygen oxidoreductase (3-hydroxylating)
KEGG reaction R10793

Equation
Dihydromonacolin L acid + Oxygen + [Reduced NADPH---hemoprotein reductase] <=> Monacolin L acid + [Oxidized NADPH---hemoprotein reductase] + 2 H2O

Compounds
* H2O (C00001, H2O)
* Oxygen (C00007, O2)
* [Reduced NADPH---hemoprotein reductase] (C03024)
* [Oxidized NADPH---hemoprotein reductase] (C03161)
* Dihydromonacolin L acid (C20851, C19H32O4)
* Monacolin L acid (C20853, C19H30O4)

Substrate-product pairs
* Dihydromonacolin L acid / Monacolin L acid (RC03282)

Enzymes
* dihydromonacolin L hydroxylase (EC 1.14.14.124)
* Transferred to (EC 1.14.13.197)

Comment
* two-step reaction (see R10791+R10792)

Cross-references
* RHEA: 42371
